Organism: Homo sapiens
EC: 1.13.11.-, 1.13.11.71
General function: Secondary metabolites biosynthesis, transport and catabolism
Specific function: Asymmetrically cleaves beta-carotene at the 9',10' double bond resulting in the formation of beta-apo-10'-carotenal and beta-ionone. Besides beta-carotene, lycopene is also oxidatively cleaved. The apocarotenals formed by this enzyme may be the precursors for the biosynthesis of retinoic acid or exert unknown physiological effects.
Domains: RPE65 (PF03055)

Reactions:
beta-Carotene + Oxygen = all-trans-10'-apo-beta-carotenal + beta-Ionone (experimental data)

Associated metabolites:
Fe2+; Lycopene; beta-Carotene; Oxygen; beta-Ionone

Gene Ontology:
Biological process: carotene catabolic process; regulation of mitochondrial membrane potential; regulation of reactive oxygen species metabolic process; carotenoid metabolic process; retinal metabolic process; retinoic acid metabolic process
Cellular component: mitochondrion
Molecular function: oxidoreductase activity, acting on single donors with incorporation of molecular oxygen, incorporation of two atoms of oxygen; metal ion binding

References:
PMID 14702039, PMID 16554811, PMID 11278918, PMID 15983114

Protein: Beta,beta-carotene 9',10'-oxygenase (gene BCO2, UniProt Q9BYV7, HMDBP08670, locus 11q23.1); also called B-diox-II, Beta-carotene dioxygenase 2